oxaprozin
Type: chemical
Organism: Homo sapiens
Identifier: CHEBI:7822

Targets:
- oxaprozin (chemical) down-regulates the activity of PTGS1 by chemical inhibition. PMID 9650852
- oxaprozin (chemical) down-regulates the activity of PTGS2 by chemical inhibition. PMID 9650852